VWF: innate immunity interactions
Curated in InnateDB. Organism: Homo sapiens.

- Cleavage reaction involving GZMB and VWF (protein cleavage; GZMB as enzyme, VWF as enzyme target). protease assay, PMID 18577516
- Cleavage reaction involving VWF and ADAMTS13 (protein cleavage; ADAMTS13 as enzyme, VWF as enzyme target). protease assay, PMID 18577516